MicroRNA regulation in colorectal cancer tissue and serum
MicroRNA regulation in colorectal cancer tissue and serum. Lukasz Gmerek, et al. PLoS One. 2019;14(8):e0222013. PMC6716664, Fig 2

Yellow box–target gene of one down-regulated miRNA; Orange box–target gene of two or more down-regulated miRNA.

Possible Homo sapiens genes, matched automatically to the figure's text: REL, MAFK, CCK, NLK, MDM2, BNIP3, PTEN, INS, INSR, ATM, CDK2, KLF2, BRAF
